One subsystem of Recon3D, a genome-scale metabolic model of Homo sapiens, version 3.01: 137 reactions and 91 genes.

- Oxygen + H+ + NADPH + Benzpyrene → H2O + NADP+ + Benzo[A]Pyrene-2,3-Oxide in the cytosol. Unspecific Monooxygenase (EC 1.14.14.1), no gene assigned.
- H2O + Benzo[A]Pyrene-2,3-Oxide → Benzo[A]Pyrene-2,3-Diol in the cytosol. Microsomal Epoxide Hydrolase (EC 3.3.2.9), encoded by EPHX2.
- Oxygen + H+ + NADPH + Benzpyrene → H2O + NADP+ + Benzo[A]Pyrene-2,3-Oxide in the endoplasmic reticulum. Unspecific Monooxygenase (EC 1.14.14.1), encoded by CYP1A1 or CYP1A2 or CYP2E1 or CYP3A4 or CYP2C8 or CYP2D6 or CYP2A6 or CYP19A1 or CYP2C9 or CYP4B1 or CYP2B6 or CYP3A5 or CYP2A7 or CYP3A7 or CYP2F1 or CYP2C18 or CYP2J2 or CYP4F8 or CYP1B1 or CYP2A13 or CYP4Z1 or CYP4X1 or CYP2S1 or CYP3A43 or CYP4F11 or CYP4F12.
- H2O + Benzo[A]Pyrene-2,3-Oxide → Benzo[A]Pyrene-2,3-Diol in the endoplasmic reticulum. Microsomal Epoxide Hydrolase (EC 3.3.2.9), encoded by EPHX1.
- H2O + Benzo[A]Pyrene-2,3-Oxide → Benzo[A]Pyrene-2,3-Diol in the peroxisome. Microsomal Epoxide Hydrolase (EC 3.3.2.9), encoded by EPHX2.
- H2O + Benzo[A]Pyrene-4,5-Oxide → 2 H+ + Benzo[A]Pyrene-4,5-Diol in the endoplasmic reticulum. Microsomal Epoxide Hydrolase (EC 3.3.2.9), encoded by EPHX1.
- H2O + Benzo[A]Pyrene-4,5-Oxide → 2 H+ + Benzo[A]Pyrene-4,5-Diol in the peroxisome. Microsomal Epoxide Hydrolase (EC 3.3.2.9), encoded by EPHX2.
- H2O + Benzo[A]Pyrene-9,10-Oxide → 2 H+ + Benzo[A]Pyrene-9,10-Diol in the endoplasmic reticulum. Microsomal Epoxide Hydrolase (EC 3.3.2.9), encoded by EPHX1.
- H2O + Benzo[A]Pyrene-9,10-Oxide → 2 H+ + Benzo[A]Pyrene-9,10-Diol in the peroxisome. Microsomal Epoxide Hydrolase (EC 3.3.2.9), encoded by EPHX2.
- Oxygen + H+ + NADPH + 7,12-Dimethylbenz[A]Anthracene → H2O + NADP+ + 7,12-Dimethylbenz[A]Anthracene-3,4-Oxide in the cytosol. Unspecific Monooxygenase (EC 1.14.14.1), no gene assigned.
- H2O + 7,12-Dimethylbenz[A]Anthracene-3,4-Oxide → 7,12-Dimethylbenz[A]Anthracene-3,4-Diol in the cytosol. Microsomal Epoxide Hydrolase (EC 3.3.2.9), encoded by EPHX2.
- Oxygen + H+ + NADPH + 7,12-Dimethylbenz[A]Anthracene-3,4-Diol → H2O + NADP+ + 7,12-Dimethylbenz[A]Anthracene-3,4-Diol-1,2-Epoxide in the cytosol. Unspecific Monooxygenase (EC 1.14.14.1), no gene assigned.
- Oxygen + H+ + NADPH + 7,12-Dimethylbenz[A]Anthracene → H2O + NADP+ + 7,12-Dimethylbenz[A]Anthracene-3,4-Oxide in the endoplasmic reticulum. Unspecific Monooxygenase (EC 1.14.14.1), encoded by CYP1A1 or CYP1A2 or CYP2E1 or CYP3A4 or CYP2C8 or CYP2D6 or CYP2A6 or CYP19A1 or CYP2C9 or CYP4B1 or CYP2B6 or CYP3A5 or CYP2A7 or CYP3A7 or CYP2F1 or CYP2C18 or CYP2J2 or CYP4F8 or CYP1B1 or CYP2A13 or CYP4Z1 or CYP4X1 or CYP2S1 or CYP3A43 or CYP4F11 or CYP4F12.
- H2O + 7,12-Dimethylbenz[A]Anthracene-3,4-Oxide → 7,12-Dimethylbenz[A]Anthracene-3,4-Diol in the endoplasmic reticulum. Microsomal Epoxide Hydrolase (EC 3.3.2.9), encoded by EPHX1.
- Oxygen + H+ + NADPH + 7,12-Dimethylbenz[A]Anthracene-3,4-Diol → H2O + NADP+ + 7,12-Dimethylbenz[A]Anthracene-3,4-Diol-1,2-Epoxide in the endoplasmic reticulum. Unspecific Monooxygenase (EC 1.14.14.1), encoded by CYP1A1 or CYP1A2 or CYP2E1 or CYP3A4 or CYP2C8 or CYP2D6 or CYP2A6 or CYP19A1 or CYP2C9 or CYP4B1 or CYP2B6 or CYP3A5 or CYP2A7 or CYP3A7 or CYP2F1 or CYP2C18 or CYP2J2 or CYP4F8 or CYP1B1 or CYP2A13 or CYP4Z1 or CYP4X1 or CYP2S1 or CYP3A43 or CYP4F11 or CYP4F12.
- H2O + 7,12-Dimethylbenz[A]Anthracene-3,4-Oxide → 7,12-Dimethylbenz[A]Anthracene-3,4-Diol in the peroxisome. Microsomal Epoxide Hydrolase (EC 3.3.2.9), encoded by EPHX2.
- Oxygen + H+ + NADPH + Dibenzo[A,L]Pyrene → H2O + NADP+ + Dibenzo[A,L]Pyrene-11,12-Epoxide in the cytosol. Unspecific Monooxygenase (EC 1.14.14.1), no gene assigned.
- H2O + Dibenzo[A,L]Pyrene-11,12-Epoxide → Dibenzo[A,L]Pyrene-11,12-Diol in the cytosol. Microsomal Epoxide Hydrolase (EC 3.3.2.9), encoded by EPHX2.
- Oxygen + NADPH + Dibenzo[A,L]Pyrene-11,12-Diol → H2O + H+ + NADP+ + Dibenzo[A,L]Pyrene-11,12-Diol-13,14-Epoxide in the cytosol. Unspecific Monooxygenase (EC 1.14.14.1), no gene assigned.
- Oxygen + H+ + NADPH + Dibenzo[A,L]Pyrene → H2O + NADP+ + Dibenzo[A,L]Pyrene-11,12-Epoxide in the endoplasmic reticulum. Unspecific Monooxygenase (EC 1.14.14.1), encoded by CYP1A1 or CYP1A2 or CYP2E1 or CYP3A4 or CYP2C8 or CYP2D6 or CYP2A6 or CYP19A1 or CYP2C9 or CYP4B1 or CYP2B6 or CYP3A5 or CYP2A7 or CYP3A7 or CYP2F1 or CYP2C18 or CYP2J2 or CYP4F8 or CYP1B1 or CYP2A13 or CYP4Z1 or CYP4X1 or CYP2S1 or CYP3A43 or CYP4F11 or CYP4F12.
- H2O + Dibenzo[A,L]Pyrene-11,12-Epoxide → Dibenzo[A,L]Pyrene-11,12-Diol in the endoplasmic reticulum. Microsomal Epoxide Hydrolase (EC 3.3.2.9), encoded by EPHX1.
- Oxygen + NADPH + Dibenzo[A,L]Pyrene-11,12-Diol → H2O + H+ + NADP+ + Dibenzo[A,L]Pyrene-11,12-Diol-13,14-Epoxide in the endoplasmic reticulum. Unspecific Monooxygenase (EC 1.14.14.1), encoded by CYP1A1 or CYP1A2 or CYP2E1 or CYP3A4 or CYP2C8 or CYP2D6 or CYP2A6 or CYP19A1 or CYP2C9 or CYP4B1 or CYP2B6 or CYP3A5 or CYP2A7 or CYP3A7 or CYP2F1 or CYP2C18 or CYP2J2 or CYP4F8 or CYP1B1 or CYP2A13 or CYP4Z1 or CYP4X1 or CYP2S1 or CYP3A43 or CYP4F11 or CYP4F12.
- H2O + Dibenzo[A,L]Pyrene-11,12-Epoxide → Dibenzo[A,L]Pyrene-11,12-Diol in the peroxisome. Microsomal Epoxide Hydrolase (EC 3.3.2.9), encoded by EPHX2.
- Oxygen + H+ + NADPH + Benzpyrene → H2O + NADP+ + Benzo[A]Pyrene-9,10-Oxide in the cytosol. Unspecific Monooxygenase (EC 1.14.14.1), encoded by CYP3A43 or CYP3A5 or CYP2C18 or CYP1B1 or CYP2C9 or CYP2C8 or CYP1A1 or CYP3A4 or CYP3A7 or CYP2C19.
- H2O + Benzo[A]Pyrene-9,10-Oxide → 2 H+ + Benzo[A]Pyrene-9,10-Diol in the cytosol. Microsomal Epoxide Hydrolase (EC 3.3.2.9), encoded by EPHX2.
- Benzo[A]Pyrene-9,10-Oxide → 9-Hydroxybenzo[A]Pyrene in the cytosol. HMR_6997, no gene assigned.
- Oxygen + H+ + NADPH + 9-Hydroxybenzo[A]Pyrene → H2O + NADP+ + 9-Hydroxybenzo[A]Pyrene-4,5-Oxide in the cytosol. Unspecific Monooxygenase (EC 1.14.14.1), encoded by CYP3A43 or CYP3A5 or CYP2C18 or CYP1B1 or CYP2C9 or CYP2C8 or CYP1A1 or CYP3A4 or CYP3A7 or CYP2C19.
- Oxygen + H+ + NADPH + Benzpyrene → H2O + NADP+ + Benzo[A]Pyrene-7,8-Oxide in the cytosol. Benzpyrene, NADPH:Oxygen Oxidoreductase (Rh-Hydroxylating Or -Epoxidizing) (EC 1.14.14.1), encoded by CYP3A43 or CYP3A5 or CYP2C18 or CYP1B1 or CYP2C9 or CYP2C8 or CYP1A1 or CYP3A4 or CYP3A7 or CYP2C19.
- H2O + Benzo[A]Pyrene-7,8-Oxide ⇌ Benzo[A]Pyrene-7,8-Diol in the cytosol. Benzo[A]Pyrene-7, 8-Oxide Hydrolase (EC 3.3.2.9), encoded by EPHX1.
- H+ + Reduced Glutathione + Benzo[A]Pyrene-7,8-Diol → H2O + 7,8-Dihydro-7-Hydroxy-8-S-Glutathionyl-Benzo[A]Pyrene in the cytosol. 7, 8-Dihydro-7-Hydroxy-8-S-Glutathionyl-Benzo[A]Pyrene Hydrolase (EC 2.5.1.18), encoded by MGST1 or GSTO2 or GSTP1 or MGST2 or GSTT2 or GSTM1 or GSTM5 or GSTM3 or MGST3 or GSTO1 or GSTM4 or GSTA4 or GSTA3 or GSTA5 or GSTT1 or GSTK1 or GSTM2 or GSTA1 or GSTA2.
- Oxygen + H+ + NADPH + Benzo[A]Pyrene-7,8-Diol → H2O + NADP+ + Benzo[A]Pyrene-7,8-Dihydrodiol-9,10-Oxide in the cytosol. Benzo[A]Pyrene-7, 8-Diol, NADPH:Oxygen Oxidoreductase (Rh-Hydroxylating Or -Epoxidizing) (EC 1.14.14.1), encoded by CYP3A43 or CYP3A5 or CYP2C18 or CYP1B1 or CYP2C9 or CYP2C8 or CYP1A1 or CYP3A4 or CYP3A7 or CYP2C19.
- Oxygen + H+ + NADPH + Benzpyrene → H2O + NADP+ + Benzo[A]Pyrene-4,5-Oxide in the cytosol. Benzpyrene, NADPH:Oxygen Oxidoreductase (Rh-Hydroxylating Or -Epoxidizing) (EC 1.14.14.1), encoded by CYP3A43 or CYP3A5 or CYP2C18 or CYP1B1 or CYP2C9 or CYP2C8 or CYP1A1 or CYP3A4 or CYP3A7 or CYP2C19.
- H2O + Benzo[A]Pyrene-4,5-Oxide → 2 H+ + Benzo[A]Pyrene-4,5-Diol in the cytosol. Microsomal Epoxide Hydrolase (EC 3.3.2.9), encoded by EPHX2.
- 4,5-Dihydro-4-Hydroxy-5-S-Glutathionyl-Benzo[A]Pyrene ⇌ H+ + Reduced Glutathione + Benzo[A]Pyrene-4,5-Oxide in the cytosol. 4, 5-Dihydro-4-Hydroxy-5-S-Glutathionyl-Benzo[A]Pyrene Glutathione-Lyase (Epoxide-Forming) (EC 2.5.1.18), encoded by MGST1 or GSTO2 or GSTP1 or MGST2 or GSTT2 or GSTM1 or GSTM5 or GSTM3 or MGST3 or GSTO1 or GSTM4 or GSTA4 or GSTA3 or GSTA5 or GSTT1 or GSTK1 or GSTM2 or GSTA1 or GSTA2.
- Reduced Glutathione + Naphthalene Epoxide → H+ + (1R)-Hydroxy-(2R)-Glutathionyl-1,2-Dihydronaphthalene in the cytosol. (1R)-Hydroxy- (2R)-Glutathionyl-1, 2-Dihydronaphthalene Glutathione-Lyase (Epoxide-Forming) (EC 2.5.1.18), encoded by MGST1 or GSTO2 or GSTP1 or MGST2 or GSTT2 or GSTM1 or GSTM5 or GSTM3 or MGST3 or GSTO1 or GSTM4 or GSTA4 or GSTA3 or GSTA5 or GSTT1 or GSTK1 or GSTM2 or GSTA1 or GSTA2.
- Reduced Glutathione + (1S,2R)-Naphthalene 1,2-Oxide → H+ + (1S)-Hydroxy-(2S)-Glutathionyl-1,2-Dihydronaphthalene in the cytosol. (1S)-Hydroxy- (2S)-Glutathionyl-1, 2-Dihydronaphthalene Glutathione-Lyase (Epoxide-Forming) (EC 2.5.1.18), encoded by MGST1 or GSTO2 or GSTP1 or MGST2 or GSTT2 or GSTM1 or GSTM5 or GSTM3 or MGST3 or GSTO1 or GSTM4 or GSTA4 or GSTA3 or GSTA5 or GSTT1 or GSTK1 or GSTM2 or GSTA1 or GSTA2.
- H+ + Reduced Glutathione + Aflatoxin B1 Exo-8,9-Epoxide → Aflatoxin B1Exo-8,9-Epoxide-Gsh in the cytosol. Glutathione Transferase (EC 2.5.1.18), encoded by MGST1 or GSTO2 or GSTP1 or MGST2 or GSTT2 or GSTM1 or GSTM5 or GSTM3 or MGST3 or GSTO1 or GSTM4 or GSTA4 or GSTA3 or GSTA5 or GSTT1 or GSTK1 or GSTM2 or GSTA1 or GSTA2.
- Reduced Glutathione + Trichloroethene → S-(1,2-Dichlorovinyl)Glutathione + Hydrochloric Acid in the cytosol. Trichloroethene:Glutathione S- (1, 2-Dichlorovinyl)Transferase (EC 2.5.1.18), encoded by MGST1 or GSTO2 or GSTP1 or MGST2 or GSTT2 or GSTM1 or GSTM5 or GSTM3 or MGST3 or GSTO1 or GSTM4 or GSTA4 or GSTA3 or GSTA5 or GSTT1 or GSTK1 or GSTM2 or GSTA1 or GSTA2.
- H+ + Reduced Glutathione + Bromobenzene-3,4-Oxide → 3,4-Dihydro-3-Hydroxy-4-S-Glutathionyl Bromobenzene in the cytosol. 3, 4-Dihydro-3-Hydroxy-4-S-Glutathionyl Bromobenzene Glutathione-Lyase (Epoxide-Forming) (EC 2.5.1.18), encoded by MGST1 or GSTO2 or GSTP1 or MGST2 or GSTT2 or GSTM1 or GSTM5 or GSTM3 or MGST3 or GSTO1 or GSTM4 or GSTA4 or GSTA3 or GSTA5 or GSTT1 or GSTK1 or GSTM2 or GSTA1 or GSTA2.
- H+ + Reduced Glutathione + Bromobenzene-2,3-Oxide → 2,3-Dihydro-2-S-Glutathionyl-3-Hydroxy Bromobenzene in the cytosol. 2, 3-Dihydro-2-S-Glutathionyl-3-Hydroxy Bromobenzene Glutathione-Lyase (Epoxide-Forming) (EC 2.5.1.18), encoded by MGST1 or GSTO2 or GSTP1 or MGST2 or GSTT2 or GSTM1 or GSTM5 or GSTM3 or MGST3 or GSTO1 or GSTM4 or GSTA4 or GSTA3 or GSTA5 or GSTT1 or GSTK1 or GSTM2 or GSTA1 or GSTA2.
- H+ + Reduced Glutathione + 1-Nitronaphthalene-5,6-Oxide → 1-Nitro-5-Hydroxy-6-Glutathionyl-5,6-Dihydronaphthalene in the cytosol. 1-Nitro-5-Hydroxy-6-Glutathionyl-5, 6-Dihydronaphthalene Glutathione-Lyase (Epoxide-Forming) (EC 2.5.1.18), encoded by MGST1 or GSTO2 or GSTP1 or MGST2 or GSTT2 or GSTM1 or GSTM5 or GSTM3 or MGST3 or GSTO1 or GSTM4 or GSTA4 or GSTA3 or GSTA5 or GSTT1 or GSTK1 or GSTM2 or GSTA1 or GSTA2.
- H+ + Reduced Glutathione + 1-Nitronaphthalene-5,6-Oxide → 1-Nitro-5-Glutathionyl-6-Hydroxy-5,6-Dihydronaphthalene in the cytosol. 1-Nitro-5-Glutathionyl-6-Hydroxy-5, 6-Dihydronaphthalene Glutathione-Lyase (Epoxide-Forming) (EC 2.5.1.18), encoded by MGST1 or GSTO2 or GSTP1 or MGST2 or GSTT2 or GSTM1 or GSTM5 or GSTM3 or MGST3 or GSTO1 or GSTM4 or GSTA4 or GSTA3 or GSTA5 or GSTT1 or GSTK1 or GSTM2 or GSTA1 or GSTA2.
- H+ + Reduced Glutathione + 1-Nitronaphthalene-7,8-Oxide → 1-Nitro-7-Hydroxy-8-Glutathionyl-7,8-Dihydronaphthalene in the cytosol. 1-Nitro-7-Hydroxy-8-Glutathionyl-7, 8-Dihydronaphthalene Glutathione-Lyase (Epoxide-Forming) (EC 2.5.1.18), encoded by MGST1 or GSTO2 or GSTP1 or MGST2 or GSTT2 or GSTM1 or GSTM5 or GSTM3 or MGST3 or GSTO1 or GSTM4 or GSTA4 or GSTA3 or GSTA5 or GSTT1 or GSTK1 or GSTM2 or GSTA1 or GSTA2.
- H+ + Reduced Glutathione + 1-Nitronaphthalene-7,8-Oxide → 1-Nitro-7-Glutathionyl-8-Hydroxy-7,8-Dihydronaphthalene in the cytosol. 1-Nitro-7-Glutathionyl-8-Hydroxy-7, 8-Dihydronaphthalene Glutathione-Lyase (Epoxide-Forming) (EC 2.5.1.18), encoded by MGST1 or GSTO2 or GSTP1 or MGST2 or GSTT2 or GSTM1 or GSTM5 or GSTM3 or MGST3 or GSTO1 or GSTM4 or GSTA4 or GSTA3 or GSTA5 or GSTT1 or GSTK1 or GSTM2 or GSTA1 or GSTA2.
- H+ + Reduced Glutathione + 2,2-Dichloroacetaldehyde → S-(2,2-Dichloro-1-Hydroxy)Ethyl Glutathione in the cytosol. S- (2, 2-Dichloro-1-Hydroxy)Ethyl-Glutathione 2, 2-Dichloroacetaldehyde-Lyase (Glutathione-Forming) (EC 2.5.1.18), encoded by MGST1 or GSTO2 or GSTP1 or MGST2 or GSTT2 or GSTM1 or GSTM5 or GSTM3 or MGST3 or GSTO1 or GSTM4 or GSTA4 or GSTA3 or GSTA5 or GSTT1 or GSTK1 or GSTM2 or GSTA1 or GSTA2.
- Reduced Glutathione + 1,1-Dichloroethylene Epoxide → Hydrochloric Acid + 2-(S-Glutathionyl)Acetyl Chloride in the cytosol. 1, 1-Dichloroethylene-Epoxide:Glutathione S- (Chloroepoxyethyl)Transferase [2- (S-Glutathionyl)Acetyl-Chloride-Forming] (EC 2.5.1.18), encoded by MGST1 or GSTO2 or GSTP1 or MGST2 or GSTT2 or GSTM1 or GSTM5 or GSTM3 or MGST3 or GSTO1 or GSTM4 or GSTA4 or GSTA3 or GSTA5 or GSTT1 or GSTK1 or GSTM2 or GSTA1 or GSTA2.
- Reduced Glutathione + 2-(S-Glutathionyl)Acetyl Chloride → Hydrochloric Acid + 2-(S-Glutathionyl)Acetyl Glutathione in the cytosol. 2- (S-Glutathionyl)Acetyl-Chloride:Glutathione 2- (S-Glutathionyl)Acetyltransferase (EC 2.5.1.18), encoded by MGST1 or GSTO2 or GSTP1 or MGST2 or GSTT2 or GSTM1 or GSTM5 or GSTM3 or MGST3 or GSTO1 or GSTM4 or GSTA4 or GSTA3 or GSTA5 or GSTT1 or GSTK1 or GSTM2 or GSTA1 or GSTA2.
- H2O + 2-(S-Glutathionyl)Acetyl Glutathione → Reduced Glutathione + 2-S-Glutathionyl Acetate in the cytosol. HMR_7095, no gene assigned.
- Reduced Glutathione + Chloroacetyl Chloride → Hydrochloric Acid + S-(2-Chloroacetyl)Glutathione in the cytosol. Chloroacetyl-Chloride:Glutathione S-Chloroacetyltransferase (EC 2.5.1.18), encoded by MGST1 or GSTO2 or GSTP1 or MGST2 or GSTT2 or GSTM1 or GSTM5 or GSTM3 or MGST3 or GSTO1 or GSTM4 or GSTA4 or GSTA3 or GSTA5 or GSTT1 or GSTK1 or GSTM2 or GSTA1 or GSTA2.
- Reduced Glutathione + 2-Bromoacetaldehyde → 2 H+ + Hydrobromic Acid + S-(Formylmethyl)Glutathione in the cytosol. Glutathione Transferase (EC 2.5.1.18), encoded by MGST1 or GSTO2 or GSTP1 or MGST2 or GSTT2 or GSTM1 or GSTM5 or GSTM3 or MGST3 or GSTO1 or GSTM4 or GSTA4 or GSTA3 or GSTA5 or GSTT1 or GSTK1 or GSTM2 or GSTA1 or GSTA2.
- 2 H+ + S-(Formylmethyl)Glutathione → S-(2-Hydroxyethyl)Glutathione in the cytosol. HMR_7106, no gene assigned.
- Reduced Glutathione + 1,2-Dibromoethane → 2 H+ + 2 Hydrobromic Acid + Glutathione Episulfonium Ion in the cytosol. 1, 2-Dibromoethane:Glutathione Ethylenetransferase (Episulfonium-Forming), no gene assigned.
- H2O + Glutathione Episulfonium Ion → H+ + S-(2-Hydroxyethyl)Glutathione in the cytosol. HMR_7104, no gene assigned.
- H2O + 2-(S-Glutathionyl)Acetyl Chloride → H+ + Chloride + 2-S-Glutathionyl Acetate in the cytosol. HMR_7094, no gene assigned.
- Oxygen + H+ + NADPH + Naphthalene → H2O + NADP+ + (1S,2R)-Naphthalene 1,2-Oxide in the cytosol. Naphthalene, NADPH:Oxygen Oxidoreductase (Rh-Hydroxylating Or -Epoxidizing) (EC 1.14.14.1), encoded by CYP3A43 or CYP3A5 or CYP2C18 or CYP1B1 or CYP2C9 or CYP2C8 or CYP1A1 or CYP3A4 or CYP3A7 or CYP2C19.
- H2O + (1S,2R)-Naphthalene 1,2-Oxide → 1,2-Dihydronaphthalene-1,2-Diol in the cytosol. (1S, 2R)-Naphthalene 1, 2-Oxide Hydrolase (EC 3.3.2.9), encoded by EPHX1.
- NADP+ + 1,2-Dihydronaphthalene-1,2-Diol → H+ + NADPH + Naphthalene-1,2-Diol in the cytosol. 1, 2-Dihydronaphthalene-1, 2-Diol Dehydrogenase (EC 1.3.1.20), encoded by DHDH or AKR1C2 or AKR1C1 or AKR1C3 or AKR1C4.
- Naphthalene-1,2-Diol → 2 H+ + 1,2-Naphthoquinone in the cytosol. HMR_7006, no gene assigned.
- Oxygen + H+ + NADPH + 1,2-Dihydronaphthalene-1,2-Diol → H2O + NADP+ + 1,2-Dihydroxy-3,4-Epoxy-1,2,3,4-Tetrahydronaphthalene in the cytosol. 1, 2-Dihydronaphthalene-1, 2-Diol, NADPH:Oxygen Oxidoreductase (Rh-Hydroxylating Or -Epoxidizing) (EC 1.14.11.2), no gene assigned.
- (1S,2R)-Naphthalene 1,2-Oxide → 1-Naphthol in the cytosol. HMR_7015, no gene assigned.
- Oxygen + 2 1-Naphthol → 2 1,4-Dihydroxynaphthalene in the cytosol. HMR_7009 (EC 1.5.99.-), no gene assigned.
- 1,4-Dihydroxynaphthalene → 2 H+ + 1,4-Naphthoquinone in the cytosol. HMR_7010 (EC 1.5.99.-), no gene assigned.
- (1S,2R)-Naphthalene 1,2-Oxide → 2-Naphthol in the cytosol. HMR_7016, no gene assigned.
- Oxygen + H+ + NADPH + 2-Naphthol → H2O + NADP+ + Naphthalene-1,2-Diol in the cytosol. HMR_7012 (EC 4.1.3.16), no gene assigned.
- H2O + Naphthalene Epoxide → 1,2-Dihydronaphthalene-1,2-Diol in the cytosol. Microsomal Epoxide Hydrolase (EC 3.3.2.9), encoded by EPHX1.
- Naphthalene Epoxide → 1-Naphthol in the cytosol. HMR_7008, no gene assigned.
- Naphthalene Epoxide → 2-Naphthol in the cytosol. HMR_7011, no gene assigned.
- Oxygen + H+ + NADPH + Aflatoxin B1 → H2O + NADP+ + Aflatoxin Q1 in the cytosol. HMR_7017 (EC 1.14.14.1), encoded by CYP3A43 or CYP3A5 or CYP2C18 or CYP1B1 or CYP2C9 or CYP2C8 or CYP1A1 or CYP3A4 or CYP3A7 or CYP2C19.
- Oxygen + H+ + NADPH + Aflatoxin B1 → H2O + NADP+ + Aflatoxin M1 in the cytosol. Unspecific Monooxygenase (EC 1.14.14.1), encoded by CYP1A2.
- Oxygen + H+ + NADPH + Aflatoxin M1 ⇌ H2O + NADP+ + Aflatoxin-M1-8,9-Epoxide in the cytosol. Unspecific Monooxygenase (EC 1.14.14.1), encoded by CYP3A43 or CYP3A5 or CYP2C18 or CYP1B1 or CYP2C9 or CYP2C8 or CYP1A1 or CYP3A4 or CYP3A7 or CYP2C19.
- Oxygen + H+ + NADPH + Aflatoxin B1 → H2O + NADP+ + Aflatoxin B1-Endo-8,9-Epoxide in the cytosol. Unspecific Monooxygenase (EC 1.14.14.1), encoded by CYP1A2.
- H2O + Aflatoxin B1 Exo-8,9-Epoxide → Aflatoxin B1 Diol in the cytosol. Epoxide Hydrolase (EC 3.3.2.9), encoded by EPHX1.
- Aflatoxin B1 Diol → Aflatoxin B1 Dialdehyde in the cytosol. HMR_7024, no gene assigned.
- Aflatoxin B1 Dialdehyde → 1,2,3,4-Tetrahydro-Alpha,7-Dihydroxy-Beta-(Hydroxymethyl)-9-Methoxy-3,4-Dioxocyclopenta[C][1]Benzopyran-6-Propanal in the cytosol. D-Arabinitol 4-Dehydrogenase (EC 1.1.1.11), encoded by AKR7A2 or AKR7A3.
- 2 H+ + 1,2,3,4-Tetrahydro-Alpha,7-Dihydroxy-Beta-(Hydroxymethyl)-9-Methoxy-3,4-Dioxocyclopenta[C][1]Benzopyran-6-Propanal → 6-[2,3-Dihydroxy-1-(Hydroxymethyl)Propyl]-1,2-Dihydro-7-Hydroxy-9-Methoxy-Cyclopenta[C][1]Benzopyran-3,4-Dione in the cytosol. D-Arabinitol 4-Dehydrogenase (EC 1.1.1.11), encoded by AKR7A2 or AKR7A3.
- Aflatoxin B1 Dialdehyde → Alpha-(1,2-Dihydroxyethyl)-1,2,3,4-Tetrahydro-7-Hydroxy-9-Methoxy-3,4-Dioxocyclopenta[C][1]Benzopyran-6-Acetaldehyde in the cytosol. D-Arabinitol 4-Dehydrogenase (EC 1.1.1.11), encoded by AKR7A2 or AKR7A3.
- 2 H+ + Alpha-(1,2-Dihydroxyethyl)-1,2,3,4-Tetrahydro-7-Hydroxy-9-Methoxy-3,4-Dioxocyclopenta[C][1]Benzopyran-6-Acetaldehyde → 6-[2,3-Dihydroxy-1-(Hydroxymethyl)Propyl]-1,2-Dihydro-7-Hydroxy-9-Methoxy-Cyclopenta[C][1]Benzopyran-3,4-Dione in the cytosol. D-Arabinitol 4-Dehydrogenase (EC 1.1.1.11), encoded by AKR7A2 or AKR7A3.
- Oxygen + H+ + NADPH + Trichloroethene → H2O + NADP+ + Trichloroethylene epoxide in the cytosol. Unspecific Monooxygenase (EC 1.14.14.1), encoded by CYP3A43 or CYP3A5 or CYP2C18 or CYP1B1 or CYP2C9 or CYP2C8 or CYP1A1 or CYP3A4 or CYP3A7 or CYP2C19.
- Trichloroethylene epoxide → Dichloroacetyl Chloride in the cytosol. HMR_7031, no gene assigned.
- H2O + Dichloroacetyl Chloride → H+ + Hydrochloric Acid + Dichloroacetate in the cytosol. HMR_7032, no gene assigned.
- Oxygen + H+ + NADPH + Trichloroethene → H2O + NADP+ + Chloral in the cytosol. Trichloroethene, NADPH:Oxygen Oxidoreductase (Rh-Hydroxylating Or -Epoxidizing) (EC 1.14.14.1), encoded by CYP3A43 or CYP3A5 or CYP2C18 or CYP1B1 or CYP2C9 or CYP2C8 or CYP1A1 or CYP3A4 or CYP3A7 or CYP2C19.
- H2O + Chloral → Chloral Hydrate in the cytosol. HMR_7034, no gene assigned.
- NAD+ + Chloral Hydrate → 2 H+ + NADH + Trichloroacetate in the cytosol. Aldehyde Dehydrogenase [NAD (P)+] (EC 1.2.1.5), encoded by ALDH3B1 or ALDH3A1 or ALDH3B2 or ALDH1A3.
- H+ + NADPH + Trichloroacetate → Hydrogen Peroxide + NADP+ + Hydrochloric Acid + Dichloroacetate in the cytosol. HMR_7037, no gene assigned.
- H+ + NADH + Chloral Hydrate → H2O + NAD+ + Trichloroethanol in the cytosol. Trichloroethanol:NAD+ Oxidoreductase (EC 1.1.1.1), encoded by ADHFE1 or ADH6 or ADH1A or ADH7 or ADH1B or ADH5 or ADH4 or ADH1C.
- 2 Oxygen + H+ + 2 NADPH + Trichloroethanol → 3 H2O + 2 NADP+ + Trichloroacetate in the cytosol. Trichloroethanol, NADPH:Oxygen Oxidoreductase (Rh-Hydroxylating Or -Epoxidizing) (EC 1.14.14.1), encoded by CYP3A43 or CYP3A5 or CYP2C18 or CYP1B1 or CYP2C9 or CYP2C8 or CYP1A1 or CYP3A4 or CYP3A7 or CYP2C19.
- Uridine-5'-Diphosphate-Glucuronate + Trichloroethanol → H+ + Uridine Diphosphate + Trichloroethanol Glucuronide in the cytosol. UDP-Glucuronate Beta-D-Glucuronosyltransferase (EC 2.4.1.17), encoded by UGT2B10 or UGT2A3 or UGT2B28 or UGT3A1 or UGT2B4 or UGT1A6 or UGT3A2 or UGT2B7 or UGT2A1 or UGT2B15 or UGT2B17 or UGT2B11 or UGT1A5 or UGT1A9 or UGT1A1 or UGT1A8 or UGT1A10 or UGT1A3 or UGT1A7 or UGT1A4.
- Oxygen + H+ + NADPH + Bromobenzene → H2O + NADP+ + Bromobenzene-3,4-Oxide in the cytosol. Bromobenzene, NADPH:Oxygen Oxidoreductase (Rh-Hydroxylating Or -Epoxidizing) (EC 1.14.14.1), encoded by CYP3A43 or CYP3A5 or CYP2C18 or CYP1B1 or CYP2C9 or CYP2C8 or CYP1A1 or CYP3A4 or CYP3A7 or CYP2C19.
- H2O + Bromobenzene-3,4-Oxide → Bromobenzene-3,4-Dihydrodiol in the cytosol. Bromobenzene-3, 4-Oxide Hydrolase (EC 3.3.2.9), encoded by EPHX1.
- Bromobenzene-3,4-Dihydrodiol → 2 H+ + 4-Bromocatechol in the cytosol. HMR_7047, no gene assigned.
- 4-Bromocatechol → 2 H+ + 4-Bromo-3,5-Cyclohexadiene-1,2-Dione in the cytosol. HMR_7046, no gene assigned.
- Bromobenzene-3,4-Oxide → 4-Bromophenol in the cytosol. HMR_7043, no gene assigned.
- Oxygen + H+ + NADPH + 4-Bromophenol → H2O + NADP+ + 4-Bromophenol-2,3-Epoxide in the cytosol. Unspecific Monooxygenase (EC 1.14.14.1), encoded by CYP2E1.
- 4-Bromophenol-2,3-Epoxide → 4-Bromocatechol in the cytosol. HMR_7045, no gene assigned.
- Oxygen + H+ + NADPH + Bromobenzene ⇌ H2O + NADP+ + Bromobenzene-2,3-Oxide in the cytosol. Unspecific Monooxygenase (EC 1.14.14.1), encoded by CYP3A43 or CYP3A5 or CYP2C18 or CYP1B1 or CYP2C9 or CYP2C8 or CYP1A1 or CYP3A4 or CYP3A7 or CYP2C19.
- 2-Bromophenol ⇌ Bromobenzene-2,3-Oxide in the cytosol. HMR_7049, no gene assigned.
- H2O + Bromobenzene-2,3-Oxide → Bromobenzene-2,3-Dihydrodiol in the cytosol. Bromobenzene-2, 3-Oxide Hydrolase (EC 3.3.2.9), encoded by EPHX1.
- Oxygen + H+ + NADPH + 7,12-Dimethylbenz[A]Anthracene → H2O + NADP+ + 1A,11B-Dihydro-4,9-Dimethylbenz[A]Anthra[3,4-B]Oxirene in the cytosol. Unspecific Monooxygenase (EC 1.14.14.1), encoded by CYP1B1.
- H2O + 1A,11B-Dihydro-4,9-Dimethylbenz[A]Anthra[3,4-B]Oxirene → Trans-3,4-Dihydro-3,4-Dihydroxy-7,12-Dimethylbenz[A]Anthracene in the cytosol. Microsomal Epoxide Hydrolase (EC 3.3.2.9), encoded by EPHX1.
- Oxygen + H+ + NADPH + Trans-3,4-Dihydro-3,4-Dihydroxy-7,12-Dimethylbenz[A]Anthracene → H2O + NADP+ + (1Aalpha,2Beta,3Alpha,11Calpha)-1A,2,3,11C-Tetrahydro-6,11-Dimethylbenzo[6,7]Phenanthro[3,4-B]Oxirene-2,3-Diol in the cytosol. HMR_7056 (EC 1.14.14.1), encoded by CYP3A43 or CYP3A5 or CYP2C18 or CYP1B1 or CYP2C9 or CYP2C8 or CYP1A1 or CYP3A4 or CYP3A7 or CYP2C19.
- Oxygen + H+ + NADPH + 7,12-Dimethylbenz[A]Anthracene → H2O + NADP+ + 7-Hydroxymethyl-12-Methylbenz[A]Anthracene in the cytosol. Unspecific Monooxygenase (EC 1.14.14.1), encoded by CYP3A43 or CYP3A5 or CYP2C18 or CYP1B1 or CYP2C9 or CYP2C8 or CYP1A1 or CYP3A4 or CYP3A7 or CYP2C19.
- 3'-Phosphoadenylyl Sulfate + 7-Hydroxymethyl-12-Methylbenz[A]Anthracene → Adenosine 3,5-Bismonophosphate + 7-Hydroxymethyl-12-Methylbenz[A]Anthracene Sulfate in the cytosol. 3'-Phosphoadenylyl-Sulfate:7-Hydroxymethyl-12-Methylbenz[A]Anthracene Sulfotransferase (EC 2.8.2.14), encoded by SULT2A1.
- Oxygen + H+ + NADPH + 7,12-Dimethylbenz[A]Anthracene → H2O + NADP+ + 7,12-Dimethylbenz[A]Anthracene 5,6-Oxide in the cytosol. Unspecific Monooxygenase (EC 1.14.14.1), encoded by CYP3A43 or CYP3A5 or CYP2C18 or CYP1B1 or CYP2C9 or CYP2C8 or CYP1A1 or CYP3A4 or CYP3A7 or CYP2C19.
- H2O + 7,12-Dimethylbenz[A]Anthracene 5,6-Oxide → Trans-5,6-Dihydro-5,6-Dihydroxy-7,12-Dimethylbenz[A]Anthracene in the cytosol. Microsomal Epoxide Hydrolase (EC 3.3.2.9), encoded by EPHX1.
- H+ + NADPH + 4-(N-Nitrosomethylamino)-1-(3-Pyridyl)-1-Butanone → NADP+ + 4-(Methylnitrosamino)-1-(3-Pyridyl)-1-Butanol in the cytosol. 11Beta-Hydroxysteroid Dehydrogenase (EC 1.1.1.146, 1.1.1.184, 1.3.1.20), encoded by DHDH or HSD11B1 or AKR1C2 or CBR1 or CBR3 or AKR1C1 or AKR1C3 or AKR1C4.
- Oxygen + H+ + NADPH + 4-(Methylnitrosamino)-1-(3-Pyridyl)-1-Butanol → H2O + NADP+ + 1-(Methylnitrosoamino)-4-(3-Pyridinyl)-1,4-Butanediol in the cytosol. HMR_7063 (EC 6.1.1.16), no gene assigned.
- 1-(Methylnitrosoamino)-4-(3-Pyridinyl)-1,4-Butanediol → N-Nitrosomethanamine + 5-(3-Pyridyl)-2-Hydroxytetrahydrofuran in the cytosol. HMR_7073 (EC 6.1.1.20), no gene assigned.
- Oxygen + 2 5-(3-Pyridyl)-2-Hydroxytetrahydrofuran → 2 H+ + 2 Gamma-Hydroxy-3-Pyridinebutanoate in the cytosol. HMR_7074 (EC 6.1.1.15), no gene assigned.
- Oxygen + H+ + NADPH + 4-(Methylnitrosamino)-1-(3-Pyridyl)-1-Butanol → H2O + NADP+ + Alpha-[3-[(Hydroxymethyl)Nitrosoamino]Propyl]-3-Pyridinemethanol in the cytosol. HMR_7064 (EC 6.1.1.18), no gene assigned.
- Alpha-[3-[(Hydroxymethyl)Nitrosoamino]Propyl]-3-Pyridinemethanol → Formaldehyde + Alpha-[3-(Nitrosoamino)Propyl]-3-Pyridinemethanol in the cytosol. HMR_7077 (EC 6.1.1.2), no gene assigned.
- Alpha-[3-(Nitrosoamino)Propyl]-3-Pyridinemethanol → Nitrogen + 1-(3-Pyridinyl)-1,4-Butanediol in the cytosol. HMR_7075 (EC 6.1.1.11), no gene assigned.
- 1-(3-Pyridinyl)-1,4-Butanediol → H2O + Gamma-Hydroxy-3-Pyridinebutanoate in the cytosol. HMR_7076 (EC 6.1.1.3), no gene assigned.
- Uridine-5'-Diphosphate-Glucuronate + 4-(Methylnitrosamino)-1-(3-Pyridyl)-1-Butanol → Uridine Diphosphate + 4-(Methylnitrosamino)-1-(3-Pyridyl)-1-Butanol Glucuronide in the cytosol. Glucuronosyltransferase (EC 2.4.1.17), encoded by UGT2B10 or UGT2A3 or UGT2B28 or UGT3A1 or UGT2B4 or UGT1A6 or UGT3A2 or UGT2B7 or UGT2A1 or UGT2B15 or UGT2B17 or UGT2B11 or UGT1A5 or UGT1A9 or UGT1A1 or UGT1A8 or UGT1A10 or UGT1A3 or UGT1A7 or UGT1A4.
- Uridine-5'-Diphosphate-Glucuronate + 4-(Methylnitrosamino)-1-(3-Pyridyl)-1-Butanol → Uridine Diphosphate + Nnal-N-Glucuronide in the cytosol. Glucuronosyltransferase (EC 2.4.1.17), encoded by UGT2B10 or UGT2A3 or UGT2B28 or UGT3A1 or UGT2B4 or UGT1A6 or UGT3A2 or UGT2B7 or UGT2A1 or UGT2B15 or UGT2B17 or UGT2B11 or UGT1A5 or UGT1A9 or UGT1A1 or UGT1A8 or UGT1A10 or UGT1A3 or UGT1A7 or UGT1A4.
- Oxygen + 2 4-(Methylnitrosamino)-1-(3-Pyridyl)-1-Butanol → 2 4-(Methylnitrosamino)-1-(3-Pyridyl-N-Oxide)-1-Butanol in the cytosol. HMR_7067 (EC 6.1.1.21), no gene assigned.
- Oxygen + H+ + NADPH + 4-(N-Nitrosomethylamino)-1-(3-Pyridyl)-1-Butanone → H2O + NADP+ + 4-[(Hydroxymethyl)Nitrosoamino]-1-(3-Pyridinyl)-1-Butanone in the cytosol. HMR_7060 (EC 1.14.14.1), encoded by CYP3A43 or CYP3A5 or CYP2C18 or CYP1B1 or CYP2C9 or CYP2C8 or CYP1A1 or CYP3A4 or CYP3A7 or CYP2C19.
- 4-[(Hydroxymethyl)Nitrosoamino]-1-(3-Pyridinyl)-1-Butanone → Formaldehyde + 4-(Nitrosoamino)-1-(3-Pyridinyl)-1-Butanone in the cytosol. HMR_7068 (EC 6.1.1.5), no gene assigned.
- 4-(Nitrosoamino)-1-(3-Pyridinyl)-1-Butanone → 4-Hydroxy-1-(3-Pyridinyl)-1-Butanone + Nitrogen in the cytosol. HMR_7069 (EC 6.1.1.4), no gene assigned.
- 4-Hydroxy-1-(3-Pyridinyl)-1-Butanone → H2O + 3-Succinoylpyridine in the cytosol. HMR_7070 (EC 6.1.1.6), no gene assigned.
- Oxygen + H+ + NADPH + 4-(N-Nitrosomethylamino)-1-(3-Pyridyl)-1-Butanone → H2O + NADP+ + 4-Hydroxy-4-(Methylnitrosoamino)-1-(3-Pyridinyl)-1-Butanone in the cytosol. Unspecific Monooxygenase (EC 1.14.14.1), encoded by CYP2D6 or CYP2E1 or CYP2A13 or CYP2A7 or CYP2A6.
- 4-Hydroxy-4-(Methylnitrosoamino)-1-(3-Pyridinyl)-1-Butanone → 4-Oxo-1-(3-Pyridyl)-1-Butanone + N-Nitrosomethanamine in the cytosol. HMR_7071 (EC 6.1.1.10), no gene assigned.
- Oxygen + 2 4-Oxo-1-(3-Pyridyl)-1-Butanone → 2 3-Succinoylpyridine in the cytosol. HMR_7072 (EC 2.1.2.9), no gene assigned.
- Oxygen + 2 4-(N-Nitrosomethylamino)-1-(3-Pyridyl)-1-Butanone → 2 4-(Methylnitrosamino)-1-(1-Oxido-3-Pyridinyl)-1-Butanone in the cytosol. HMR_7062 (EC 6.1.1.12), no gene assigned.
- Oxygen + 2 H+ + NADPH + 1-Nitronaphthalene → H2O + NADP+ + 1-Nitronaphthalene-5,6-Oxide in the cytosol. 1-Nitronaphthalene, NADPH:Oxygen Oxidoreductase (Rh-Hydroxylating Or -Epoxidizing) (EC 1.14.14.1), encoded by CYP3A43 or CYP3A5 or CYP2C18 or CYP1B1 or CYP2C9 or CYP2C8 or CYP1A1 or CYP3A4 or CYP3A7 or CYP2C19.
- H2O + 1-Nitronaphthalene-5,6-Oxide → 1-Nitro-5,6-Dihydroxy-Dihydronaphthalene in the cytosol. 1-Nitronaphthalene-5, 6-Oxide Hydrolase (EC 3.3.2.9), encoded by EPHX1.
- Oxygen + 2 H+ + NADPH + 1-Nitronaphthalene → H2O + NADP+ + 1-Nitronaphthalene-7,8-Oxide in the cytosol. 1-Nitronaphthalene, NADPH:Oxygen Oxidoreductase (Rh-Hydroxylating Or -Epoxidizing) (EC 1.14.14.1), encoded by CYP3A43 or CYP3A5 or CYP2C18 or CYP1B1 or CYP2C9 or CYP2C8 or CYP1A1 or CYP3A4 or CYP3A7 or CYP2C19.
- Oxygen + H+ + NADPH + 1-Nitronaphthalene → Hydrogen Peroxide + NADP+ + 1-Nitrosonaphthalene in the cytosol. HMR_7085, no gene assigned.
- 2 H+ + 1-Nitrosonaphthalene → N-Hydroxy-1-Aminonaphthalene in the cytosol. HMR_7086, no gene assigned.
- Hydrogen Peroxide + N-Hydroxy-1-Aminonaphthalene → H2O + Oxygen + 1-Naphthylamine in the cytosol. HMR_7087, no gene assigned.
- Oxygen + H+ + NADPH + 1,1-Dichloroethylene → H2O + NADP+ + 2,2-Dichloroacetaldehyde in the cytosol. 1, 1-Dichloroethylene, NADPH:Oxygen Oxidoreductase (Rh-Hydroxylating Or -Epoxidizing) (EC 1.14.14.1), encoded by CYP3A43 or CYP3A5 or CYP2C18 or CYP1B1 or CYP2C9 or CYP2C8 or CYP1A1 or CYP3A4 or CYP3A7 or CYP2C19.
- H2O + 2,2-Dichloroacetaldehyde → 2,2-Dichloro-1,1-Ethanediol in the cytosol. HMR_7090, no gene assigned.
- Oxygen + H+ + NADPH + 1,1-Dichloroethylene → H2O + NADP+ + 1,1-Dichloroethylene Epoxide in the cytosol. 1, 1-Dichloroethylene, NADPH:Oxygen Oxidoreductase (Rh-Hydroxylating Or -Epoxidizing) (EC 1.14.14.1), encoded by CYP3A43 or CYP3A5 or CYP2C18 or CYP1B1 or CYP2C9 or CYP2C8 or CYP1A1 or CYP3A4 or CYP3A7 or CYP2C19.
- Oxygen + H+ + NADPH + 1,1-Dichloroethylene → H2O + NADP+ + Chloroacetyl Chloride in the cytosol. 1, 1-Dichloroethylene, NADPH:Oxygen Oxidoreductase (Rh-Hydroxylating Or -Epoxidizing) (EC 1.14.14.1), encoded by CYP3A43 or CYP3A5 or CYP2C18 or CYP1B1 or CYP2C9 or CYP2C8 or CYP1A1 or CYP3A4 or CYP3A7 or CYP2C19.
- H2O + Chloroacetyl Chloride → 2 H+ + Chloride + Chloroacetic Acid in the cytosol. HMR_7098, no gene assigned.
- Oxygen + NADPH + 1,2-Dibromoethane → H2O + NADP+ + 2-Bromoacetaldehyde + Hydrobromic Acid in the cytosol. 1, 2-Dibromoethane, NADPH:Oxygen Oxidoreductase (Rh-Hydroxylating Or -Epoxidizing) (EC 1.14.14.1), encoded by CYP2E1.
Boundary reactions, extracellular space, both ways: lovastatin-hydroxyacid form; pitavastatin-M13.

Subsystem: Xenobiotics metabolism